A compound

## Properties
  Formula: C30H48O7
  Exact mass: 520.3400
  Mol weight: 520.70

## Classification
  Lipids > ST  Sterol lipids > ST01 Sterols > ST0101 Cholesterol and derivatives
  Phytochemical compounds > Terpenoids > Triterpenoids (C30) > Cucurbitanes

The compound described above: Cucurbitacin P
KEGG compound C08804

## Cross-references
  CAS: 25383-26-0
  PubChem: 10997
  LIPIDMAPS: LMST01010114
  KNApSAcK: C00003692
  NIKKAJI: J16.894G
